PDR18, ATP-binding cassette multidrug transporter PDR18 (Saccharomyces cerevisiae S288c)

Lipid-related gene in the LIPID MAPS Proteome Database (LMP006979). Gene ID 855807. UniProt P53756.

Synonyms: -
GO function: ATP binding (IEA); xenobiotic-transporting ATPase activity (ISA)
GO process: drug transmembrane transport (ISA); drug transport (IMP); response to drug (IMP); sterol homeostasis (IMP); xenobiotic transport (ISA)
GO component: integral component of membrane (IEA); plasma membrane (ISA)
Domains: AAA+ ATPase domain; ABC transporter, conserved site; ABC-2 type transporter; ABC_transporter-like; P-loop containing nucleoside triphosphate hydrolase; PDR_CDR_ABC